FCGR1A: innate immunity interactions
Curated in InnateDB. Organism: Homo sapiens.

CD14 interacts with FCGR1A (physical association). fluorescent resonance energy transfer, monocyte, PMID 11745332
FCGR1A physically interacts with Stat1 (physical interaction; FCGR1A dna). electrophoretic mobility supershift assay, fibroblast, PMID 8756652
IL16 interacts with FCGR1A (physical association). competition binding, fibroblast, osteosarcoma cell line, PMID 14607889
STAT1 interacts with FCGR1A (physical association; FCGR1A dna). chromatin immunoprecipitation assays, monocyte, peripheral blood, PMID 17386941; unspecified method, PMID 8910398; unspecified method, PMID 9694725; unspecified method, PMID 7565811
STAT1 physically interacts with FCGR1A (physical interaction; FCGR1A dna). electrophoretic mobility supershift assay, fibroblast, PMID 8756652
SYK physically interacts with FCGR1A (physical interaction; FCGR1A dna). anti tag coimmunoprecipitation, fibroblast, kidney cell line, PMID 15136586; coimmunoprecipitation, platelet, blood, PMID 10477689; gst pull down, platelet, blood, PMID 10477689